1,6-anhydro-N-acetylmuramate degradation in Bacillus anthracis (strain CDC 684 / NRRL 3495)

Class: Amino-sugar metabolism

Member: Anhydro-N-acetylmuramic acid kinase, gene anmK (BAMEG_2136), UniProt C3LIG8, EC 2.7.1.170
  1,6-anhydro-N-acetyl-beta-muramate + ATP + H2O = N-acetyl-D-muramate 6-phosphate + ADP + H(+) [RHEA:24952]
  Function: Catalyzes the specific phosphorylation of 1,6-anhydro-N-acetylmuramic acid (anhMurNAc) with the simultaneous cleavage of the 1,6-anhydro ring, generating MurNAc-6-P. Is required for the utilization of anhMurNAc either imported from the medium or derived from its own cell wall murein, and thus plays a role in cell wall recycling.
  Evidence for the pathway: by sequence model
